Modulating Macrophage Polarization for Severe Acute Pancreatitis Therapy via Cisplatin-like Prussian Blue Nanozymes
PMC12439267
